A human gene variant entry

[Variations]
  mutations; OmimVar: 621202

[Networks]
  Cytoskeleton in muscle cells (nt06539)

[Diseases]
  Dilated cardiomyopathy (H00294)

This variant is CEFIP mutation.
KEGG variant 118461v1, Homo sapiens
Type: Loss of function
Gene: C10orf71  cardiac-enriched FHL2-interacting protein

[References]
  Li Y et al. Frameshift variants in C10orf71 cause dilated cardiomyopathy in human, mouse, and organoid models. J Clin Invest 134:177172 (2024) doi:10.1172/JCI177172
